Cytochrome P450 11B1, mitochondrial (gene CYP11B1, UniProt P15150, BMDBP00010)

Organism: Bos taurus
Type: enzyme
EC: 1.14.15.4, 1.14.15.5
General function: Secondary metabolites biosynthesis, transport and catabolism
Specific function: Has steroid 11-beta-hydroxylase activity. In addition to this activity, the 18 or 19-hydroxylation of steroids and the aromatization of androstendione to estrone have also been ascribed to cytochrome P450 XIB.

Reactions
Deoxycorticosterone + Oxygen + Reduced adrenal ferredoxin => Corticosterone + Water + Oxidized adrenal ferredoxin
Progesterone + Oxygen + Reduced adrenal ferredoxin => 11b-Hydroxyprogesterone + Water + Oxidized adrenal ferredoxin
17-Hydroxyprogesterone + Oxygen + Reduced adrenal ferredoxin => 21-Deoxycortisol + Water + Oxidized adrenal ferredoxin
Cortexolone + Oxygen + Reduced adrenal ferredoxin => Cortisol + Water + Oxidized adrenal ferredoxin
17a,21-Dihydroxypreg-nenolone + Oxygen + Reduced adrenal ferredoxin => 11b,17a,21-Trihydroxypreg-nenolone + Water + Oxidized adrenal ferredoxin

Associated metabolites
Epinephrine; Iron; Heme